NAD(+) biosynthesis in Phocaeicola vulgatus (strain ATCC 8482 / DSM 1447 / JCM 5826 / CCUG 4940 / NBRC 14291 / NCTC 11154) (Bacteroides vulgatus)

Class: Cofactor biosynthesis

Sub-pathway: deamido-NAD(+) from nicotinate D-ribonucleotide
Step 1 of 1: Probable nicotinate-nucleotide adenylyltransferase, gene nadD (BVU_1643), UniProt A6L0W0, EC 2.7.7.18
  nicotinate beta-D-ribonucleotide + ATP + H(+) = deamido-NAD(+) + diphosphate [RHEA:22860]
  Function: Catalyzes the reversible adenylation of nicotinate mononucleotide (NaMN) to nicotinic acid adenine dinucleotide (NaAD).
  Evidence for the pathway: by sequence model
